Possible Homo sapiens genes, matched automatically to the figure's text: CGAS, TBK1, IRF3, MST1, LATS1, LATS2

Caption: Schematic representation of the Hippo signaling pathway and Omicron MOD_LATS_1 intervention. (A) Snapshot of the multiple sequence alignment of spike proteins from Wuhan, Delta, and Omicron along with the specific mutations in the Omicron that lead to the emergence of the SLiMs. (B) Modulation in the Hippo signaling pathway during Omicron infection. When the Hippo signaling pathway is active/on, YAP/TAZ proteins become phosphorylated by LATS1/2 kinases and remain in inactive form. However, during Omicron infection, cellular LATS1/2 kinases phosphorylate viral MOD_LATS_1 leaving active cytoplasmic YAP/TAZ, which can negatively regulate immune response and facilitate Omicron survival.
Paper: Computational Analysis of Short Linear Motifs in the Spike Protein of SARS-CoV-2 Variants Provides Possible Clues into the Immune Hijack and Evasion Mechanisms of Omicron Variant. Anjana Soorajkumar, et al. Int J Mol Sci. 2022 Aug;23(15):8822. PMC9368778, F5
Pathway figure: Computational Analysis of Short Linear Motifs in the Spike Protein of SARS-CoV-2 Variants Provides Possible Clues into the Immune Hijack and Evasion Mechanisms of Omicron Variant
